Phosphatase: CDC14A (cell division cycle 14A)
Species: Homo sapiens
Database: DEPOD

Protein substrates and sites (12):
- CDC25A (cell division cycle 25A): Ser-116, Ser-321 KLLGCsPALKR, LSLASsPKGTI (in vitro); PMID 17172867
- KIF23 (kinesin family member 23): Thr-8, Thr-450 SARAKtPRKPT, AICGLtPGRRY (in vitro); PMID 15282614
- CDKN1B (cyclin dependent kinase inhibitor 1B): (in vitro); PMID 12134069
- USP6NL (USP6 N-terminal like): (in vitro and in vivo); PMID 17371873
- SIRT2 (sirtuin 2): Ser-368 PSTSAsPKKSP (in vivo); PMID 17488717
- MAPK6 (mitogen-activated protein kinase 6): Thr-698 IQATLtPSAMK (in vivo); PMID 20236090
- TP53 (tumor protein p53): Ser-315 NNTSSsPQPKK (in vitro and in vivo); PMID 10644693
- CDC25B (cell division cycle 25B): (in vitro and in vivo); PMID 20956543
- IREB2 (iron responsive element binding protein 2): Ser-157 KAGKLsPVKVQ (in vivo); PMID 18574241
- INCENP (inner centromere protein): (in vitro); PMID 15263015
- FZR1 (fizzy and cell division cycle 20 related 1): (in vitro and in vivo); PMID 12134069, 11598127
- KMT5A (lysine methyltransferase 5A): Ser-100 IYSYMsPNKCS (in vitro and in vivo); PMID 20966048
